The potential role of miRNAs in the attenuated myogenic process in the elderly
MicroRNAs in skeletal muscle and their regulation with exercise, ageing, and disease. Evelyn Zacharewicz, et al. Front Physiol. 2013;4:266. PMC3786223, F2

The potential role of miRNAs in the attenuated myogenic process in the elderly. Let-7b and let-7e may contribute to the inhibition of satellite cell activation and proliferation via downregulating cell cycle regulators CKD6, CDC25A, and CDC34. In addition miR-181a may inhibit ActRIIA (activin type IIa receptor) and as a consequence permit activation of the proliferation inhibitors SMAD2/3. The combination of miR-221 and miR-698 further inhibits proliferation by down regulating various MRFs and driving terminal differentiation of the myocytes. Anabolic stimulus is known to reduce miR-1. Failure to downregulate miR-1 in elderly skeletal muscle following anabolic stimulation may contribute to anabolic resistance in mature myotubes via inhibition of IGF-1/Akt signaling., ↑ = stimulatory pathway; or, T = inhibitory pathway; ↑, upregulated miRNA; ↓, downregulated miRNA; ?, cause-and-effect relationship not established.

Possible Homo sapiens genes, matched automatically to the figure's text: IGF1, CDC25A, CDC34, SMAD3, SMAD2
